EC 6.3.2.7: UDP-N-acetylmuramoyl-L-alanyl-D-glutamate-L-lysine ligase (BRENDA)
Reaction: ATP + UDP-N-acetyl-alpha-D-muramoyl-L-alanyl-D-glutamate + L-lysine = ADP + phosphate + UDP-N-acetyl-alpha-D-muramoyl-L-alanyl-gamma-D-glutamyl-L-lysine
Class: Ligases > Forming carbon-nitrogen bonds > Acid—amino-acid ligases (peptide synthases)
Synonyms: MuE, MurE, Synthetase, uridine diphospho-N-acetylmuramoylalanyl-D-glutamyllysine, UDP-N-acetylmuramoyl-L-alanyl-D-glutamate-lysine ligase, UDP-N-acetylmuramoyl-L-alanyl-D-glutamate: L-lysine ligase, UDP-N-acetylmuramoyl-L-alanyl-D-glutamate:L-lysine ligase, UDP-N-acetylmuramoyl-L-alanyl-D-glutamate:meso-2,6-diaminopimelate ligase, UDP-N-acetylmuramoyl-L-alanyl-D-glutamyl-L-lysine synthetase, uridine 5'-diphospho-N-acetylmuramoyl L-alanyl-D-glutamate:lysine ligase, Uridine diphospho-N-acetylmuramoylalanyl-D-glutamyllysine synthetase
BRENDA pathways: peptidoglycan biosynthesis
KEGG pathways: Peptidoglycan biosynthesis
MetaCyc pathways: UDP-N-acetylmuramoyl-pentapeptide biosynthesis II (lysine-containing)

Protein:
- Lysinibacillus sphaericus, Staphylococcus aureus, Streptococcus pneumoniae, Streptococcus pyogenes [Linnett 1974, Mengin-Lecreulx 1999, Blewett 2004, Triolo 2004, Strancar 2007, Patin 2010]
- 9602; Lysinibacillus sphaericus, Lysinibacillus sphaericus 9602 [Tipper 1976]
- enzyme is synthesized during vegetative growth; Lysinibacillus sphaericus [Anwar 1986]
- gene murE; Staphylococcus aureus [Zivec 2011]
- temperature sensitive mutant; Staphylococcus aureus [Chatterjee 1972, Good 1972, Ito 1962]
- murE (Q2FZP6); Staphylococcus aureus [Ruane 2013]

Natural substrates and products:
- the third amino acid added to the peptide stem of peptidoglycan is usually either meso-diaminopimelic acid (in most Gram-negative bacteria), EC 6.3.2.13, or L-lysine (in most Gram-positive bacteria), EC 6.3.2.7; Staphylococcus aureus [Ruane 2013]
- the third amino acid added to the peptide stem of peptidoglycan is usually either meso-diaminopimelic acid (in most Gram-negative bacteria), EC 6.3.2.13, or L-lysine (in most Gram-positive bacteria), EC 6.3.2.7, although in some cases other amino acids are found at this position; Staphylococcus aureus [Zivec 2011]
- ATP + UDP-N-acetylmuramoyl-L-Ala-D-Glu + L-Lys -> ? (one step in the biosynthesis of bacterial cell walls); Lysinibacillus sphaericus [Anwar 1986]
- ATP + UDP-N-acetylmuramoyl-L-alanyl-D-glutamate + L-lysine -> ADP + phosphate + UDP-N-acetylmuramoyl-L-alanyl-D-glutamyl-L-lysine; Staphylococcus aureus [Zivec 2011]
- ATP + UDP-N-acetylmuramoyl-L-alanyl-D-glutamate + L-lysine -> ADP + phosphate + UDP-N-acetylmuramoyl-L-alanyl-D-glutamyl-L-lysine (the enzyme of the Gram-positive bacterium discriminates between L-lysine and D,L-diaminopimelic acid, the predominant amino acid that replaces L-lysine in Gram-negative peptidoglycan. Despite the absolute specificity for L-lysine, Staphylococcus aureus MurE binds this substrate relatively poorly. In vivo analysis and metabolomic data reveal that this is compensated for by high cytoplasmic L-lysine concentrations); Staphylococcus aureus [Ruane 2013]

Substrates and products:
- enzyme is specific for L-lysine and does not accept meso-diaminopimelic acid as substrate. The inverse and strict substrate specificities of the two MurE orthologues are responsible for the presence of exclusively mesodiaminopimelic acid and L-lysine at the third position of the peptide in the peptidoglycans of Escherichia coli and Staphylococcus aureus, respectively; Staphylococcus aureus [Patin 2010]
- ATP + UDP-N-acetylmuramoyl-L-Ala-D-Glu + L-Lys -> ADP + phosphate + UDP-N-acetylmuramoyl-L-Ala-D-Glu-L-Lys; Lysinibacillus sphaericus, Lysinibacillus sphaericus 9602, Staphylococcus aureus, Staphylococcus aureus Copenhagen, Streptococcus pyogenes [Linnett 1974, Tipper 1976, Anwar 1986, Chatterjee 1972, Good 1972, Ito 1962, Triolo 2004, Strancar 2007, Patin 2010]
- ATP + UDP-N-acetylmuramoyl-L-alanyl-D-glutamate + L-lysine -> ADP + phosphate + UDP-N-acetylmuramoyl-L-alanyl-D-glutamyl-L-lysine (despite the absolute specificity for L-lysine, Staphylococcus aureus MurE binds this substrate relatively poorly. In vivo analysis and metabolomic data reveal that this is compensated for by high cytoplasmic L-lysine concentrations, substrate discrimination mechanism, overview. Glu460 is crucial for interaction with the epsilon-amino group of the L-lysine substrate); Staphylococcus aureus [Ruane 2013]

Cofactors:
- ATP; Staphylococcus aureus [Zivec 2011, Ruane 2013]

Metals and ions:
- Cl- (activation by different anions in decreasing order: HPO42-, Cl-, SO42- , potassium salts give higher activity than the corresponding sodium salts); Lysinibacillus sphaericus [Anwar 1986]
- HPO42- (activation by different anions in decreasing order: HPO42-, Cl-, SO42- , potassium salts give higher activity than the corresponding sodium salts); Lysinibacillus sphaericus [Anwar 1986]
- Mg2+ (Mg2+ or Mn2+ required); Staphylococcus aureus [Ito 1962]
- Mg2+ (optimal concentration: 10 mM); Lysinibacillus sphaericus [Anwar 1986]
- Mg2+ (optimal concentration: 30 mM); Staphylococcus aureus [Ito 1962]
- Mg2+ (required); Lysinibacillus sphaericus, Staphylococcus aureus [Anwar 1986, Zivec 2011, Ruane 2013]
- Mg2+ (required, optimal concentration 15 mM); Staphylococcus aureus [Patin 2010]
- Mn2+ (Mn2+ or Mg2+ required, optimal concentration: 2 mM); Staphylococcus aureus [Ito 1962]
- phosphate (the presence of phosphate changes the enzyme conformation to a catalytically more active form); Lysinibacillus sphaericus [Anwar 1986]
- SO42- (activation by different anions in decreasing order: HPO42-, Cl-, SO42- , potassium salts give higher activity than the corresponding sodium salts); Lysinibacillus sphaericus [Anwar 1986]

Activators (+):
- isopropyl-beta-D-thiogalactosylpyranoside (concentration 1mM); Staphylococcus aureus [Mengin-Lecreulx 1999]

Inhibitors (-):
- design and synthesise a small focused library of peptidomimetics as potential inhibitors of MurE from Staphylococcus aureus, overview; Staphylococcus aureus [Zivec 2011]
- (2R)-2-amino-6-([[(3R)-3-carboxy-3-([N-[6-(phosphonooxy)hexanoyl]-L-alanyl]amino)propyl](hydroxy)phosphoryl]methyl)heptanedioic acid; Staphylococcus aureus [Zivec 2011]
- (2R)-2-amino-6-([[(3R)-3-carboxy-3-[[N-(6-[[[[[[(2R,5S)-5-(2,4-dioxo-3,4-dihydropyrimidin-1(2H)-yl)tetrahydrofuran-2-yl]methoxy](hydroxy)phosphoryl]oxy](hydroxy)phosphoryl]oxy]hexanoyl)-L-alanyl]amino]propyl](hydroxy)phosphoryl]methyl)heptanedioic acid; Staphylococcus aureus [Zivec 2011]
- (6S,9R,14S)-benzyl 9-benzyloxycarbonyl-14-(4-benzyloxycarbonylaminobutyl)-2,2,6-trimethyl-4,7-dioxo-3-oxa-5,8,13-triazapentadecan-15-oate; Staphylococcus aureus [Zivec 2011]
- (R)-2-[bis(tert-butoxycarbonyl)amino]-5-oxopentanoate; Staphylococcus aureus [Zivec 2011]
- (R)-benzyl 2-[(tert-butoxycarbonyl)amino]-5-[methoxy(methyl)amino]-5-oxopentanoate; Staphylococcus aureus [Zivec 2011]
- (R)-benzyl 2-[bis(tert-butoxycarbonyl)amino]-5-[methoxy(methyl)amino]-5-oxopentanoate; Staphylococcus aureus [Zivec 2011]
- (S)-1-(2-tert-butoxycarbonylaminopropanoyl)piperidine-4-carboxylic acid; Staphylococcus aureus [Zivec 2011]
- (S)-6-amino-2-((R)-4-amino-4-carboxybutylamino)hexanoic acid; Staphylococcus aureus [Zivec 2011]
- (S)-6-amino-2-([[1-((S)-2-aminopropanoyl)piperidin-4-yl]methyl]amino)hexanoic acid; Staphylococcus aureus [Zivec 2011]
- (S)-6-amino-2-(piperidine-4-carboxamido)hexanoic acid; Staphylococcus aureus [Zivec 2011]
- (S)-6-amino-2-[(piperidin-4-ylmethyl)amino]hexanoic acid; Staphylococcus aureus [Zivec 2011]
- (S)-6-amino-2-[1-((S)-2-aminopropanoyl)piperidine-4-carboxamido]hexanoic acid 2,2,2-trifluoroacetate; Staphylococcus aureus [Zivec 2011]
- (S)-6-amino-2-[1-(carboxymethyl)piperidine-4-carboxamido]hexanoic acid; Staphylococcus aureus [Zivec 2011]
- (S)-6-amino-2-[[(R)-4-((S)-2-aminopropanamido)-4-carboxybutyl]amino]hexanoic acid; Staphylococcus aureus [Zivec 2011]
- (S)-benzyl 1-(2-tert-butoxycarbonylaminopropanoyl)piperidine-4-carboxylate; Staphylococcus aureus [Zivec 2011]
- (S)-benzyl 2-([(R)-5-(benzyloxy)-4-[bis(tert-butoxycarbonyl)amino]-5-oxopentyl]amino)-6-benzyloxycarbonylaminohexanoate; Staphylococcus aureus [Zivec 2011]
- (S)-benzyl 6-benzyloxycarbonylamino-2-[([1-[(S)-2-(tert-butoxycarbonylamino)propanoyl]piperidin-4-yl]methyl)amino]hexanoate; Staphylococcus aureus [Zivec 2011]
- (S)-benzyl 6-benzyloxycarbonylamino-2-[1-((S)-2-tertbutoxycarbonylaminopropanoyl)piperidine-4-carboxamido]hexanoate; Staphylococcus aureus [Zivec 2011]
- (S)-benzyl 6-benzyloxycarbonylamino-2-[1-(2-tertbutoxy-2-oxoethyl)piperidine-4-carboxamido]hexanoate; Staphylococcus aureus [Zivec 2011]
- (S)-N-(2-amino-4,5,6,7-tetrahydrobenzo[d]thiazol-6-yl)piperidine-4-carboxamide; Staphylococcus aureus [Zivec 2011]
- (S)-tert-butyl 4-[(1-benzyloxy-6-benzyloxycarbonylamino-1-oxohexan-2-yl)carbamoyl]piperidine-1-carboxylate; Staphylococcus aureus [Zivec 2011]
- (S)-tert-butyl 4-[[(1-benzyloxy-6-benzyloxycarbonylamino-1-oxohexan-2-yl)amino]methyl]piperidine-1-carboxylate; Staphylococcus aureus [Zivec 2011]
- 1-(2-tert-butoxy-2-oxoethyl)piperidine-4-carboxylic acid; Staphylococcus aureus [Zivec 2011]
- 2-([hydroxy[1-([N-[(4-nitrobenzyl)sulfonyl]-D-alanyl]amino)ethyl]phosphoryl]methyl)pentanedioic acid (1 mM, 13% residual activity); Staphylococcus aureus [Strancar 2007]
- 2-[[(1-[[(2E)-3-(1,3-benzodioxol-5-yl)prop-2-enoyl]amino]ethyl)(hydroxy)phosphoryl]methyl]pentanedioic acid (1 mM, 52% residual activity); Staphylococcus aureus [Strancar 2007]
- 2-[[(1-[[(benzyloxy)carbonyl]amino]ethyl)(hydroxy)phosphoryl]methyl]pentanedioic acid (1 mM, 35% residual activity); Staphylococcus aureus [Strancar 2007]
- 2-[[[1-[(1,3-benzodioxol-5-ylacetyl)amino]ethyl](hydroxy)phosphoryl]methyl]pentanedioic acid (1 mM, 12% residual activity; 1 mM, 42% residual activity; 1 mM, 60% residual activity); Staphylococcus aureus [Strancar 2007]
- 2-[[hydroxy(1-[[(2E)-3-(3-hydroxyphenyl)prop-2-enoyl]amino]ethyl)phosphoryl]methyl]pentanedioic acid (1 mM, 21% residual activity); Staphylococcus aureus [Strancar 2007]
- 2-[[hydroxy(1-[[(2E)-3-phenylprop-2-enoyl]amino]ethyl)phosphoryl]methyl]pentanedioic acid (1 mM, 50% residual activity); Staphylococcus aureus [Strancar 2007]
- 2-[[hydroxy(1-[[(3-nitrobenzyl)sulfonyl]amino]ethyl)phosphoryl]methyl]pentanedioic acid (1 mM, 52% residual activity); Staphylococcus aureus [Strancar 2007]
- 2-[[hydroxy(1-[[(3-nitrophenyl)sulfonyl]amino]ethyl)phosphoryl]methyl]pentanedioic acid (1 mM, 39% residual activity); Staphylococcus aureus [Strancar 2007]
- 2-[[hydroxy(1-[[(4-nitrobenzyl)sulfonyl]amino]ethyl)phosphoryl]methyl]pentanedioic acid (1 mM, 44% residual activity); Staphylococcus aureus [Strancar 2007]
- 2-[[hydroxy(2-methyl-1-[[(3-nitrobenzyl)sulfonyl]-amino]butyl)phosphoryl]methyl]pentanedioic acid (1 mM, 71% residual activity); Staphylococcus aureus [Strancar 2007]
- 2-[[hydroxy(2-methyl-1-[[(4-nitrobenzyl)sulfonyl]-amino]butyl)phosphoryl]methyl] pentanedioic acid (1 mM, 54% residual activity); Staphylococcus aureus [Strancar 2007]
- 2-[[hydroxy(2-methyl-1-[[(4-nitrobenzyl)sulfonyl]amino]propyl)phosphoryl]methyl] pentanedioic acid (1 mM, 29% residual activity); Staphylococcus aureus [Strancar 2007]
- 3-[(1-[[(benzyloxy)carbonyl]amino]ethyl)(hydroxy)phosphoryl]propanoic acid (1 mM, 50% residual activity); Staphylococcus aureus [Strancar 2007]
- 3-[[1-[(1,3-benzodioxol-5-ylacetyl)amino]ethyl](hydroxy)phosphoryl]propanoic acid (1 mM, 35% residual activity); Staphylococcus aureus [Strancar 2007]
- 3-[hydroxy[1-([N-[(4-nitrobenzyl)sulfonyl]-D-alanyl]amino)ethyl]phosphoryl]propanoic acid (1 mM, 46% residual activity); Staphylococcus aureus [Strancar 2007]
- 4-benzyloxycarbonylpiperidin-1-ium 4-methylbenzenesulfonate; Staphylococcus aureus [Zivec 2011]
- ATP (above 10 mM); Staphylococcus aureus [Ito 1962]
- benzyl 1-(2-tert-butoxy-2-oxoethyl)piperidine-4-carboxylate; Staphylococcus aureus [Zivec 2011]
- N-[(S)-2-amino-4,5,6,7-tetrahydrobenzo[d]thiazol-6-yl]-1-[(S)-2-aminopropanoyl]piperidine-4-carboxamide; Staphylococcus aureus [Zivec 2011]
- tert-butyl 4-[(2-amino-4,5,6,7-tetrahydrobenzo[d]thiazol-6-yl)carbamoyl]piperidine-1-carboxylate; Staphylococcus aureus [Zivec 2011]
- tert-butyl 4-[methoxy(methyl)carbamoyl]piperidine-1-carboxylate; Staphylococcus aureus [Zivec 2011]
- tert-butyl 4-formylpiperidine-1-carboxylate; Staphylococcus aureus [Zivec 2011]
- tert-butyl [(S)-1-[4-((S)-2-amino-4,5,6,7-tetrahydrobenzo[d]thiazol-6-ylcarbamoyl)piperidin-1-yl]-1-oxopropan-2-yl]carbamate; Staphylococcus aureus [Zivec 2011]
- UDP-N-acetylmuramoyl-L-Ala-D-Glu (above 10 mM); Staphylococcus aureus [Ito 1962]

IC50:
- 0.0011 mM for (2R)-2-amino-6-([[(3R)-3-carboxy-3-[[N-(6-[[[[[[(2R,5S)-5-(2,4-dioxo-3,4-dihydropyrimidin-1(2H)-yl)tetrahydrofuran-2-yl]methoxy](hydroxy)phosphoryl]oxy](hydroxy)phosphoryl]oxy]hexanoyl)-L-alanyl]amino]propyl](hydroxy)phosphoryl]methyl)heptanedioic acid (pH and temperature not specified in the publication); Staphylococcus aureus [Zivec 2011]
- 0.7 mM for (2R)-2-amino-6-([[(3R)-3-carboxy-3-([N-[6-(phosphonooxy)hexanoyl]-L-alanyl]amino)propyl](hydroxy)phosphoryl]methyl)heptanedioic acid (pH and temperature not specified in the publication); Staphylococcus aureus [Zivec 2011]

KM:
- 0.0205 mM for L-Lys (23°C); Streptococcus pyogenes [Triolo 2004]
- 0.087 mM for UDP-N-acetylmuramoyl-L-Ala-D-Glu (pH 8.6, 37°C); Staphylococcus aureus [Patin 2010]
- 0.122 mM for UDP-N-acetylmuramoyl-L-Ala-D-Glu (23°C); Streptococcus pyogenes [Triolo 2004]
- 0.125 mM for ATP (23°C); Streptococcus pyogenes [Triolo 2004]
- 0.37 mM for Lys (in presence of 30 mM K2HPO4); Lysinibacillus sphaericus [Anwar 1986]
- 0.42 mM for Lys (in presence of 2 mM K2HPO4); Lysinibacillus sphaericus [Anwar 1986]
- 0.44 mM for Lys (in presence of 60 mM KCl); Lysinibacillus sphaericus [Anwar 1986]
- 0.49 mM for Lys (in presence of 60 mM KCl); Lysinibacillus sphaericus [Anwar 1986]
- 0.52 mM for ATP (in presence of 2 mM K2HPO4); Lysinibacillus sphaericus [Anwar 1986]
- 0.53 mM for ATP (pH 8.6, 37°C); Staphylococcus aureus [Patin 2010]
- 0.53 mM for UDP-N-acetylmuramoyl-L-Ala-D-Glu (in presence of 30 mM K2HPO4); Lysinibacillus sphaericus [Anwar 1986]
- 0.55 mM for ATP (in presence of 30 mM K2HPO4); Lysinibacillus sphaericus [Anwar 1986]
- 0.55 mM for L-Lys (pH 8.6, 37°C); Staphylococcus aureus [Patin 2010]
- 0.55 mM for L-lysine (pH 8.6, 37°C, recombinant wild-type enzyme); Staphylococcus aureus [Ruane 2013]
- 0.57 mM for UDP-N-acetylmuramoyl-L-Ala-D-Glu (in presence of 2 mM K2HPO4); Lysinibacillus sphaericus [Anwar 1986]
- 0.59 mM for UDP-N-acetylmuramoyl-L-Ala-D-Glu (in presence of 60 mM KCl); Lysinibacillus sphaericus [Anwar 1986]
- 2.8 mM for L-lysine (pH 8.6, 37°C, recombinant mutant D406A); Staphylococcus aureus [Ruane 2013]
- 20 mM for L-lysine (above, pH 8.6, 37°C, recombinant mutant A409R); Staphylococcus aureus [Ruane 2013]
- 20 mM for L-lysine (above, pH.6, 37°C, recombinant mutant E460A); Staphylococcus aureus [Ruane 2013]
- 3.1 mM for L-lysine (pH 8.6, 37°C, recombinant mutant P408A); Staphylococcus aureus [Ruane 2013]

kcat:
- 0.001 s-1 for L-lysine (pH 8.6, 37°C, recombinant mutant D406A); Staphylococcus aureus [Ruane 2013]
- 0.283 s-1 for L-lysine (pH 8.6, 37°C, recombinant mutant P408A); Staphylococcus aureus [Ruane 2013]
- 4.833 s-1 for L-lysine (pH 8.6, 37°C, recombinant wild-type enzyme); Staphylococcus aureus [Ruane 2013]
- 9 s-1 for ATP (23°C); Streptococcus pyogenes [Triolo 2004]
- 9 s-1 for L-Lys (23°C); Streptococcus pyogenes [Triolo 2004]
- 9 s-1 for UDP-N-acetylmuramoyl-L-Ala-D-Glu (23°C); Streptococcus pyogenes [Triolo 2004]

kcat/KM:
- 0.001 mM-1 s-1 for L-lysine (pH 8.6, 37°C, recombinant mutant D406A); Staphylococcus aureus [Ruane 2013]
- 0.003 mM-1 s-1 for L-lysine (above, pH 8.6, 37°C, recombinant mutant A409R); Staphylococcus aureus [Ruane 2013]
- 0.029 mM-1 s-1 for L-lysine (above, pH.6, 37°C, recombinant mutant E460A); Staphylococcus aureus [Ruane 2013]
- 0.091 mM-1 s-1 for L-lysine (pH 8.6, 37°C, recombinant mutant P408A); Staphylococcus aureus [Ruane 2013]
- 8.787 mM-1 s-1 for L-lysine (pH 8.6, 37°C, recombinant wild-type enzyme); Staphylococcus aureus [Ruane 2013]

Specific activity:
- 0.07 µmol/min/mg (noninduced cells); Staphylococcus aureus [Mengin-Lecreulx 1999]
- 0.245 µmol/min/mg; Lysinibacillus sphaericus [Anwar 1986]
- 23.4 µmol/min/mg (cells induced with isopropyl-beta-D-thiogalactosylpyranoside); Staphylococcus aureus [Mengin-Lecreulx 1999]

Function:
- ATP-binding site structure and homology, overview. Asn407 makes a series of structurally important hydrogen bond interactions within the context of the architecture of the active site region; Staphylococcus aureus [Ruane 2013]
- metabolism (the enzyme is involved in peptidoglycan biosynthesis and cell wall assembly); Staphylococcus aureus [Ruane 2013]

Source tissue:
- vegetative; Lysinibacillus sphaericus [Tipper 1976, Anwar 1986]
- vegetative (the activity of L-lysine ligase, which is required only for the synthesis of vegetative peptidoglycan, decays after the end of of vegetative growth, except for a small but reproducible increase in activity just prior to the onset of refractility); Lysinibacillus sphaericus [Linnett 1974]

Variants:
- A409R (site-directed mutagenesis, the lytic phenotype observed upon overexpression of the wild-type murESa gene is replicated with the mutant); Staphylococcus aureus [Ruane 2013]
- D406A (site-directed mutagenesis, the mutant shows very low or no activity in vivo); Staphylococcus aureus [Ruane 2013]
- E460A (site-directed mutagenesis, the mutant shows very low or no activity in vivo); Staphylococcus aureus [Ruane 2013]
- N407A (site-directed mutagenesis, inactive mutant); Staphylococcus aureus [Ruane 2013]
- N407R (site-directed mutagenesis, the growth curve of N407R mutant is similar to that of wild-type murESa); Staphylococcus aureus [Ruane 2013]
- P408A (site-directed mutagenesis, the lytic phenotype observed upon overexpression of the wild-type murESa gene is replicated with the mutant); Staphylococcus aureus [Ruane 2013]

pH optimum:
- 8.4-9.2; Staphylococcus aureus [Patin 2010]
- 8.5; Lysinibacillus sphaericus [Anwar 1986]
- 8.5-9; Staphylococcus aureus [Ito 1962]
- 8.6 (assay at); Staphylococcus aureus [Zivec 2011, Ruane 2013]

pH range:
- 8-8.5 (activity decreases sharply below pH 8.0, optimal activity at pH 8.5); Lysinibacillus sphaericus [Anwar 1986]

Temperature optimum:
- 28 °C; Streptococcus pyogenes [Triolo 2004]
- 37 °C (assay at); Staphylococcus aureus [Zivec 2011, Ruane 2013]

Temperature range:
- 15-40 °C (15°C: about 30% of maximal activity, 40°C: about 45% of maximal activity); Streptococcus pyogenes [Triolo 2004]

pI:
- 6.02 (calculation from amino acid sequence); Streptococcus pyogenes [Triolo 2004]

pH stability:
- 7.5 (rapid loss of activity at or below, even at 0°C); Lysinibacillus sphaericus [Anwar 1986]
- 8 (stable at); Lysinibacillus sphaericus [Anwar 1986]

Storage:
- -20°C, stable for over 3 months when stored in the lyophilized form; Lysinibacillus sphaericus [Anwar 1986]

Crystal structure:
- crystals are obtained by the hanging-drop vapour-diffusion method at 291 K from solutions containing 25%(w/v) polyethylene glycol 2000 monomethylether, 0.2 M potassium thiocyanate, 0.1 M MES pH 6.5 in the presence of uridine 5'-diphospho-N-acetylmuramoyl alanyl glutamate (UDP-MurNAc-l-Ala-d-Glu) with and without 5'-adenylyl imidophosphate (AMP-PNP), a non-hydrolysable analogue of ATP. Crystals grown in the presence of two ligands belong to space group P1, with unit-cell parameters a = 68.4 A, b = 71.4 A, c = 74.8 A, alpha = 73.4, beta = 80.5, gamma = 72.3 A. Crystals grown in the presence of UDP-MurNAc-l-Ala-d-Glu alone belong to space group P2(1), with unit-cell parameters a = 71.1 A, b = 129.4 A, c = 74.6 A, beta = 106.3°; Streptococcus pneumoniae [Blewett 2004]
- purified recombinant His-tagged enzyme in complex with UDP-MurNAc-Ala-Glu-Lys or with UDP-MurNAc-Ala-Glu-Lys and ADP, from 0.1 M Na-HEPES/MOPS, pH 7.5, 0.09 M nitrate phosphate sulfate mix, 30% w/v PEG550MME/PEG20K, method evaluation, X-ray diffraction structure determination and analysis at 1.8-1.9 A resolution, molecular replacement; Staphylococcus aureus [Ruane 2013]

Cloning:
- cloned into the high-expression plasmid pET21b and overexpressed in Escherichia coli BL21 (DE3) Star; Streptococcus pneumoniae [Blewett 2004]
- expressed as a glutathione-S-transferase/His12 fusion in Escherichia coli; Streptococcus pyogenes [Triolo 2004]
- expressed in Escherichia coli. Overexpression induced with isopropyl-beta-D-thiogalactosylpyranoside results in abnormal morphological changes and subsequent cell lysis; Staphylococcus aureus [Mengin-Lecreulx 1999]
- expression in Escherichia coli; Staphylococcus aureus [Patin 2010]
- gene murE, recombinant expression of His-tagged enzyme in Escherichia coli strain BL21(DE3):pLysS from plasmid pET2160:murESa, coexpression with chaperone from pREP4groESL; Staphylococcus aureus [Ruane 2013]

Purification:
- recombinant His-tagged enzyme from Escherichia coli strain BL21(DE3):pLysS by nickel affinity chromatography, gel filtration, and ion exchange chromatography; Staphylococcus aureus [Ruane 2013]
- recombinant protein; Staphylococcus aureus [Patin 2010]

Names used:
- MuE; Streptococcus pneumoniae [Blewett 2004]
- MurE; Staphylococcus aureus [Strancar 2007, Zivec 2011, Ruane 2013]
- UDP-N-acetylmuramoyl-L-alanyl-D-glutamate: L-lysine ligase; Staphylococcus aureus [Strancar 2007]
- UDP-N-acetylmuramoyl-L-alanyl-D-glutamate:L-lysine ligase; Staphylococcus aureus [Zivec 2011]
- UDP-N-acetylmuramoyl-L-alanyl-D-glutamate:meso-2,6-diaminopimelate ligase; Staphylococcus aureus [Ruane 2013]
- uridine 5'-diphospho-N-acetylmuramoyl L-alanyl-D-glutamate:lysine ligase; Streptococcus pneumoniae [Blewett 2004]

References:
[Linnett 1974] Linnett, P.E.; Tipper, D.J. Cell wall polymers of Bacillus sphaericus: activities of enzymes involved in peptidoglycan precursor synthesis during sporulation (1974), J. Bacteriol., 120, 342-354.
[Tipper 1976] Tipper, D.J.; Linnett, P.E. Distribution of peptidoglycan synthetase activities between sporangia and forespores in sporulating cells of Bacillus sphaericus (1976), J. Bacteriol., 126, 213-221.
[Anwar 1986] Anwar, R.A.; Vlaovic, M. UDP-N-acetylmuramoyl-L-alanyl-D-glutamyl-L-lysine synthetase from Bacillus sphaericus: activation by potassium phosphate (1986), Biochem. Cell Biol., 64, 297-303.
[Chatterjee 1972] Chatterjee, A.N.; Young, F.E. Regulation of the bacterial cell wall: isolation and characterization of peptidoglycan mutants of Staphylococcus aureus (1972), J. Bacteriol., 111, 220-230.
[Good 1972] Good, C.M.; Tipper, D.J. Conditional mutants of Staphylococcus aureus defective in cell wall precursor synthesis (1972), J. Bacteriol., 111, 231-241.
[Ito 1962] Ito, E.; Strominger, J.L. Enzymatic synthesis of the peptide in bacterial uridine nucleotides. I. Enzymatic addition of L-alanine, D-glutamic acid, and L-lysine (1962), J. Biol. Chem., 237, 2689-2695.
[Mengin-Lecreulx 1999] Mengin-Lecreulx, D.; Falla, T.; Blanot, D.; van Heijenoort, J.; Adams, D.J.; Chopra, I. Expression of the Staphylococcus aureus UDP-N-acetylmuramoyl-L-alanyl-D-glutamate:L-lysine ligase in Escherichia coli and effects on peptidoglycan biosynthesis and cell growth (1999), J. Bacteriol., 181, 5909-5914.
[Blewett 2004] Blewett, A.M.; Lloyd, A.J.; Echalier, A.; Fulop, V.; Dowson, C.G.; Bugg, T.D.; Roper, D.I. Expression, purification, crystallization and preliminary characterization of uridine 5'-diphospho-N-acetylmuramoyl L-alanyl-D-glutamate:lysine ligase (MurE) from Streptococcus pneumoniae 110K/70 (2004), Acta Crystallogr. Sect. D, 60, 359-361.
[Triolo 2004] Triolo, T.A.; Chabin, R.M.; Pompliano, D.L. Cloning, expression and characterization of the Streptococcus pyogenes murE gene encoding a UDP-MurNAc-L-alanyl-D-glutamate: L-lysine ligase (2004), Enzyme Microb. Technol., 35, 300-308.
[Strancar 2007] Strancar, K.; Boniface, A.; Blanot, D.; Gobec, S. Phosphinate inhibitors of UDP-N-acetylmuramoyl-L-alanyl-D-glutamate: L-lysine ligase (MurE) (2007), Arch. Pharm., 340, 127-134.
[Patin 2010] Patin, D.; Boniface, A.; Kovac, A.; Hervé, M.; Dementin, S.; Barreteau, H.; Mengin-Lecreulx, D.; Blanot, D. Purification and biochemical characterization of Mur ligases from Staphylococcus aureus (2010), Biochimie, 92, 1793-1800.
[Zivec 2011] Zivec, M.; Turk, S.; Blanot, D.; Gobec, S. Design and synthesis of new peptidomimetics as potential inhibitors of MurE (2011), Acta Chim. Slov., 58, 95-109.
[Ruane 2013] Ruane, K.M.; Lloyd, A.J.; Fueloep, V.; Dowson, C.G.; Barreteau, H.; Boniface, A.; Dementin, S.; Blanot, D.; Mengin-Lecreulx, D.; Gobec, S.; Dessen, A.; Roper, D.I. Specificity determinants for lysine incorporation in Staphylococcus aureus peptidoglycan as revealed by the structure of a MurE enzyme ternary complex (2013), J. Biol. Chem., 288, 33439-33448.